GQ1b (cpd21585) in ModelSEED biochemistry

KEGG G00117

Formed in:
- CMP-N-acetylneuraminate + GT1b <=> CMP + GQ1b (rxn39549)
- CMP-N-acetylneuraminate + GT1a <=> CMP + GQ1b (rxn39583)
- Neu5Ac + GT1b <=> H2O + GQ1b (rxn39584)